A biosynthetic gene cluster
Organism: Xenorhabdus nematophila ATCC 19061 (NCBI taxon 406817)
Biosynthetic class: NRPS, Type I
Locus: FN667742.1, positions 2154724-2170060. Evidence linking the locus to the compound: Knock-out studies; Gene expression correlated with compound production
Annotation: completeness complete, quality questionable.

Overlaps, and possibly shares genes with nematophin (BGC0001692).

Genes, in cluster order
XNC1_2228 (CBJ90287.1; 1560 aa, + strand): peptide synthetase. predicted role: biosynthetic; domain order Condensation_LCL - AMP-binding - nMT - PCP
XNC1_2229 (CBJ90288.1; 1554 aa, + strand): Peptide synthetase. predicted role: biosynthetic; domain order Condensation_LCL - AMP-binding - nMT - PCP
XNC1_2230 (CBJ90289.1; 1998 aa, + strand): peptide synthetase. predicted role: biosynthetic; domain order Condensation_LCL - AMP-binding - nMT - PCP - Condensation_LCL

Assembly line
Module 1 on XNC1_2228 (NRPS type1): condensation (LCL) - adenylation selecting leucine [Structure-based inference] - methyltransferase
Module 2 on XNC1_2229 (NRPS type1): condensation (LCL) - adenylation selecting valine [Structure-based inference] - methyltransferase
Module 3 on XNC1_2230 (NRPS type1): condensation (LCL) - adenylation selecting valine [Structure-based inference] - methyltransferase

References: PMID 24038745

This cluster makes rhabdopeptide 1, rhabdopeptide 2, rhabdopeptide 3, rhabdopeptide 4 (MIBiG BGC0000416).

Compounds
rhabdopeptide 1: C32H55N5O4, 573.4254 Da; SMILES CC(C)C[C@H](NC)C(=O)N(C)[C@@H](C(C)C)C(=O)N[C@@H](C(C)C)C(=O)N(C)[C@@H](C(C)C)C(=O)NCCc1ccccc1
rhabdopeptide 2: C33H57N5O4, 587.4411 Da; SMILES CN[C@H](C(C)C)C(=O)N(C)[C@H](CC(C)C)C(=O)N(C)[C@H](C(C)C)C(=O)N(C)[C@H](C(C)C)C(=O)NCCC1=CC=CC=C1; bioactivity: cytotoxic
rhabdopeptide 3: C38H66N6O5, 686.5095 Da; SMILES CN[C@H](CC(C)C)C(=O)N(C)[C@H](C(C)C)C(=O)N[C@H](C(C)C)C(=O)N(C)[C@H](C(C)C)C(=O)N(C)[C@H](C(C)C)C(=O)NCCC1=CC=CC=C1
rhabdopeptide 4: C39H68N6O5, 700.5251 Da; SMILES CN[C@H](C(C)C)C(=O)N(C)[C@H](CC(C)C)C(=O)N(C)[C@H](C(C)C)C(=O)N(C)[C@H](C(C)C)C(=O)N(C)[C@H](C(C)C)C(=O)NCCC1=CC=CC=C1

See also: BGC0001692